MNXR154014: Efflux of 4-hydroxy-atorvastatin-lactone into bile

Reaction: H(+) (MNXM1) [side 1] + ADP (MNXM40333) [side 1] + 4-hydroxy-atorvastatin-lactone / para-hydroxy-atorvastatin lactone (MNXM744449) [side 2] + phosphate (MNXM9) [side 1] = ATP (MNXM3) [side 1] + 4-hydroxy-atorvastatin-lactone / para-hydroxy-atorvastatin lactone (MNXM744449) [side 1] + H2O (WATER) [side 1]
Mass and charge balanced. Transport between compartments.
Compounds:
- H(+) (MNXM1; mnx:PROTON), H, charge 1, SMILES [H+]
- ADP (MNXM40333; chebi:456216), C10H12N5O10P2, charge -3, SMILES NC1=NC=NC2=C1N=CN2[C@@H]1O[C@H](COP(=O)([O-])OP(=O)([O-])[O-])[C@@H](O)[C@H]1O
- 4-hydroxy-atorvastatin-lactone / para-hydroxy-atorvastatin lactone (MNXM744449; biggM:4hatvlac), C33H33FN2O5, charge 0, SMILES CC(C)C1=C(C(=O)NC2=CC=C(O)C=C2)C(C2=CC=CC=C2)=C(C2=CC=C(F)C=C2)N1CCC1CC(O)CC(=O)O1
- phosphate (MNXM9; chebi:43474), HO4P, charge -2, SMILES [H]OP(=O)([O-])[O-]
- ATP (MNXM3; chebi:30616), C10H12N5O13P3, charge -4, SMILES NC1=NC=NC2=C1N=CN2[C@@H]1O[C@H](COP(=O)([O-])OP(=O)([O-])OP(=O)([O-])[O-])[C@@H](O)[C@H]1O
- H2O (WATER; mnx:WATER), H2O, charge 0, SMILES [H]O[H]

The same reaction in each source database:
- BiGG 4HATVLACteb (Efflux of 4-hydroxy-atorvastatin-lactone into bile): ADP C10H12N5O10P2 [cytosol] + H+ [cytosol] + Phosphate [cytosol] + 4-hydroxy-atorvastatin-lactone / para-hydroxy-atorvastatin lactone [extracellular] = ATP C10H12N5O13P3 [cytosol] + H2O H2O [cytosol] + 4-hydroxy-atorvastatin-lactone / para-hydroxy-atorvastatin lactone [cytosol]
- VMH 4HATVLACteb: Water [cytosol] + ATP [cytosol] + 4-hydroxy-atorvastatin-lactone / para-hydroxy-atorvastatin lactone [cytosol] => h [cytosol] + ADP [cytosol] + hydrogenphosphate [cytosol] + 4-hydroxy-atorvastatin-lactone / para-hydroxy-atorvastatin lactone [extracellular]
